Selenium metabolism selenoproteins
Organism: Rattus norvegicus. WikiPathways WP1293.
This pathway was inferred from Homo sapiens pathway WP28(r30051)] with a 58% conversion rate.
Classified as: selenoamino acid metabolic pathway

* Comments belonging to specific genes on the Selenoprotein pathway
** TRXND3 gene: Although the geneID is correct, the sequence of this gene was guessed by analogy.
** Cystathionine gamma-lyase is the mammalian form of bacterial methionine gamma-lyase
** A selenoprotein database exists at: http://www.selenodb.org.

How the pathway is wired:
- Body proteins -> SeMet
- SeMet -> MethylSelenol MeSeH (stimulated by Cystathionine g-lyase)
- MethylSelenol MeSeH -> H2Se
- H2Se -> MethylSelenol MeSeH
- H2Se -> SeC
- H2Se -> Selenophosphate (stimulated by (Sephs2, Sephs1))
- Selenophosphate is linked to Sla
- Sec tRNA[ser]sec -> Seryl-tRNA[ser](sec) (stimulated by (Sars2, Sars (Sars1)))
- Seryl-tRNA[ser](sec) -> Phosphoseryl-tRNA[ser](sec) (stimulated by Pstk)
- Phosphoseryl-tRNA[ser](sec) -> Selenocysteyl-tRNA sec (stimulated by Sla)
- Selenocysteyl-tRNA sec -> SeC (SBP2) (stimulated by (SBP2, Secp43 (Trnau1ap), Eefsec))
- SeC (SBP2) -> SBP2
- INORGANIC Se (Selenate, Selenite) -> (Selenate, Selenite)
- (Selenate, Selenite) -> H2Se (stimulated by (Txnrd1, TXNRD3, Txnrd2))
- ORGANIC Se (SeC, SeMet) -> SeMet
- UGA -> Selenoproteins

Also drawn, without a connecting line: Selenium binding proteins (Selenbp1, Fabp1); Transcription Factors (Nfkb1, Nfe2l2, Jun, Pouf2f1, Rela, Fos, Crem, Sp1, Sp3); Scly; Eefsec; Rpl30

Members (43): Pstk, Selenom, Nfkb1, Txnrd3, Selenbp1, Selenon, Txnrd1, Selenoi, Trnau1ap, Nfe2l2, Selenof, Gpx2, Gpx4, Gpx1, Msrb1, Jun, Sars2, Sephs2, Selenos, Selenot, Scly, Dio3, Selenop, Rela, Selenow, Selenok, Txnrd2, Fos, Dio1, Gpx3, Crem, Gpx6, Sephs1, Sars1, Eefsec, Selenov, Selenoo, Sp1, Rpl30, Sp3, Sla, Dio2, Fabp1

Compounds: SeC, SeMet, Selenophosphate, Selenate, H2Se, MethylSelenol MeSeH, Selenite

Diagram labels: Diet; demethylation; methyl transferase; GSH; TrX; SeC Biosynthesis; nucleus; SeC; coding region; Se = Selenium, SeMet = SelenoMethionine, SeC = Selcysteine, H2Se = Selenide, GSH = gluthatione, Trx = Thioredoxin
Literature for components:
- SeMet: PMID 15817859, 1723887
- SeMet: PMID 1723887, 2539918, 17448899
References:
- Papp LV et al. (2007) From selenium to selenoproteins: synthesis, identity, and their role in human health. Antioxid Redox Signal. PMID 17508906
- Gromer S et al. (2005) Human selenoproteins at a glance. Cell Mol Life Sci. PMID 16231092
- Xu XM et al. (2007) Biosynthesis of selenocysteine on its tRNA in eukaryotes. PLoS Biol. PMID 17194211
- Small-Howard AL et al. (2005) Unique features of selenocysteine incorporation function within the context of general eukaryotic translational processes. Biochem Soc Trans. PMID 16246153
- Soda K et al. (1999) Vitamin B6 enzymes participating in selenium amino acid metabolism. Biofactors. PMID 10609891
- . PMID 10900257
- Boosalis MG (2008) The role of selenium in chronic disease. Nutr Clin Pract. PMID 18390782
- Xia Y et al. (2005) Effectiveness of selenium supplements in a low-selenium area of China. Am J Clin Nutr. PMID 15817859
- . PMID 1723887
- Ip C et al. (1989) Tissue selenium levels in selenium-supplemented rats and their relevance in mammary cancer protection. Carcinogenesis. PMID 2539918
- Wang H et al. (2007) Elemental selenium at nano size possesses lower toxicity without compromising the fundamental effect on selenoenzymes: comparison with selenomethionine in mice. Free Radic Biol Med. PMID 17448899